Pathway: L-lysine biosynthesis via DAP pathway
Organism: Acinetobacter baumannii (strain AB0057)

Class: Amino-acid biosynthesis

Sub-pathway: (S)-tetrahydrodipicolinate from L-aspartate
Step 4 of 4: 4-hydroxy-tetrahydrodipicolinate reductase, gene dapB (AB57_3899), UniProt B7I2B0, EC 1.17.1.8
  (S)-2,3,4,5-tetrahydrodipicolinate + NAD(+) + H2O = (2S,4S)-4-hydroxy-2,3,4,5-tetrahydrodipicolinate + NADH + H(+) [RHEA:35323]
  (S)-2,3,4,5-tetrahydrodipicolinate + NADP(+) + H2O = (2S,4S)-4-hydroxy-2,3,4,5-tetrahydrodipicolinate + NADPH + H(+) [RHEA:35331]
  Location: Cytoplasm
  Evidence for the pathway: by sequence model

Sub-pathway: LL-2,6-diaminopimelate from (S)-tetrahydrodipicolinate (succinylase route)
Step 1 of 3: 2,3,4,5-tetrahydropyridine-2,6-dicarboxylate N-succinyltransferase, gene dapD (AB57_2980), UniProt B7I595, EC 2.3.1.117
  (S)-2,3,4,5-tetrahydrodipicolinate + succinyl-CoA + H2O = (S)-2-succinylamino-6-oxoheptanedioate + CoA [RHEA:17325]
  Location: Cytoplasm
  Evidence for the pathway: by sequence model
Step 3 of 3: Succinyl-diaminopimelate desuccinylase, gene dapE (AB57_3307), UniProt B7I842, EC 3.5.1.18
  N-succinyl-(2S,6S)-2,6-diaminopimelate + H2O = (2S,6S)-2,6-diaminopimelate + succinate [RHEA:22608]
  Cofactors: Zn(2+), Co(2+)
  Function: Catalyzes the hydrolysis of N-succinyl-L,L-diaminopimelic acid (SDAP), forming succinate and LL-2,6-diaminopimelate (DAP), an intermediate involved in the bacterial biosynthesis of lysine and meso-diaminopimelic acid, an essential component of bacterial cell walls.
  Evidence for the pathway: by sequence model

Sub-pathway: DL-2,6-diaminopimelate from LL-2,6-diaminopimelate
Step 1 of 1: Diaminopimelate epimerase, gene dapF (AB57_3043), UniProt B7I5Y5, EC 5.1.1.7
  (2S,6S)-2,6-diaminopimelate = meso-2,6-diaminopimelate [RHEA:15393]
  Location: Cytoplasm
  Function: Catalyzes the stereoinversion of LL-2,6-diaminopimelate (L,L-DAP) to meso-diaminopimelate (meso-DAP), a precursor of L-lysine and an essential component of the bacterial peptidoglycan.
  Evidence for the pathway: by sequence model
